Relations of Homo sapiens MSS51 in Comparative Toxicogenomics Database, through Pathway Commons
Pathway Commons computed the links between genes from records about chemicals. Many just mean that two genes share a chemical or a treatment in the cited papers.

MSS51 has its expression controlled by NOG [PMID 27188386].
MSS51 is affected by aristolochic acid A [PMID 33212167]; benzo[a]pyrene [PMID 27901495]; bisphenol A [PMID 31601247]; clothianidin [PMID 29044138]; dorsomorphin [PMID 27188386]; doxorubicin [PMID 29803840]; ozone [PMID 35430440]; sunitinib [PMID 31533062]; valproic acid [PMID 24383497, 26272509, 27188386].